MNXR191857: L-ascorbate:oxygen oxidoreductase

Reaction: 2 L-dehydroascorbic acid + 2 H2O = 2 H(+) + 2 L-ascorbate + O2
Mass and charge balanced.
Compounds:
- L-dehydroascorbic acid (MNXM1108062; chebi:27956), C6H6O6, charge 0, SMILES O=C1O[C@H]([C@@H](O)CO)C(=O)C1=O
- H2O (WATER; mnx:WATER), H2O, charge 0, SMILES [H]O[H]
- H(+) (MNXM1; mnx:PROTON), H, charge 1, SMILES [H+]
- L-ascorbate (MNXM727871; chebi:38290), C6H7O6, charge -1, SMILES O=C1O[C@H]([C@@H](O)CO)C([O-])=C1O
- O2 (MNXM735438; chebi:15379), O2, charge 0, SMILES O=O
EC numbers: 1.10.3.3 (L-ascorbate oxidase)

The same reaction in each source database:
- BiGG ASCBOR (L-ascorbate:oxygen oxidoreductase): 2 H2O H2O + 2 Dehydroascorbate = O2 O2 + 2 L-Ascorbate
- KEGG R00068 (L-ascorbate:oxygen oxidoreductase): Oxygen + 2 Ascorbate <=> 2 Dehydroascorbate + 2 H2O
- SABIO-RK 626: O2 + 2 L-Ascorbate = 2 H2O + 2 Dehydroascorbate
- ModelSEED rxn00028 (L-ascorbate:oxygen oxidoreductase; AA oxidase; AAO; L-Ascorbate:oxygen oxidoreductase; L-ascorbate oxidase; L-ascorbate:O2 oxidoreductase; L-ascorbic acid oxidase; R00068; ascorbase; ascorbate dehydrogenase; ascorbate oxidase; ascorbic acid oxidase; ascorbic oxidase): O2 + 2 L-Ascorbate + 2 H+ = 2 H2O + 2 Dehydroascorbate
- ModelSEED rxn33449 (L-ascorbate oxidase; AA oxidase; AAO; L-Ascorbate:oxygen oxidoreductase; L-ascorbate:O2 oxidoreductase; L-ascorbate:oxygen oxidoreductase; L-ascorbic acid oxidase; ascorbase; ascorbate dehydrogenase; ascorbate oxidase; ascorbic acid oxidase; ascorbic oxidase; rxn425_m): O2 + 2 L-Ascorbate + 2 H+ = 2 H2O + 2 Dehydroascorbate
- ModelSEED rxn33465 (L-ascorbate oxidase; AA oxidase; AAO; L-Ascorbate:oxygen oxidoreductase; L-ascorbate:O2 oxidoreductase; L-ascorbate:oxygen oxidoreductase; L-ascorbic acid oxidase; ascorbase; ascorbate dehydrogenase; ascorbate oxidase; ascorbic acid oxidase; ascorbic oxidase; rxn425_p): O2 + 2 L-Ascorbate + 2 H+ = 2 H2O + 2 Dehydroascorbate
- ModelSEED rxn38163 (L-ASCORBATE-OXIDASE-RXN.e; AA oxidase; AAO; L-Ascorbate:oxygen oxidoreductase; L-ascorbate oxidase; L-ascorbate:O2 oxidoreductase; L-ascorbate:oxygen oxidoreductase; L-ascorbic acid oxidase; ascorbase; ascorbate dehydrogenase; ascorbate oxidase; ascorbic acid oxidase; ascorbic oxidase): O2 + 2 L-Ascorbate + 2 H+ = 2 H2O + 2 Dehydroascorbate
- VMH ASCBOR: O2 + 2 h + 2 L-ascorbate => 2 Water + 2 dehydroascorbide(1-)
